MNXR115006: sulfiredoxin

Reaction: H(+) (MNXM1) + ADP (MNXM40333) + S-hydroxy-L-cysteine residue (MNXM727627) + a protein with a disulfide bond (MNXM727799) + phosphate (MNXM9) = ATP (MNXM3) + 3-sulfino-L-alanine residue (MNXM727625) + a protein with reduced L-cysteine residues (MNXM727801)
Mass and charge balanced.
Compounds:
- H(+) (MNXM1; mnx:PROTON), H, charge 1, SMILES [H+]
- ADP (MNXM40333; chebi:456216), C10H12N5O10P2, charge -3, SMILES NC1=NC=NC2=C1N=CN2[C@@H]1O[C@H](COP(=O)([O-])OP(=O)([O-])[O-])[C@@H](O)[C@H]1O
- S-hydroxy-L-cysteine residue (MNXM727627; chebi:61973), C3H5NO2S*2, charge 0, SMILES [*]N[C@@H](CSO)C([*])=O
- a protein with a disulfide bond (MNXM727799; metacycM:Protein-Ox-Disulfides), C6H9N3O2S2*3, charge 0, SMILES [*]N[C@H]1CSSC[C@@H](C([*])=O)N[*]NC1=O
- phosphate (MNXM9; chebi:43474), HO4P, charge -2, SMILES [H]OP(=O)([O-])[O-]
- ATP (MNXM3; chebi:30616), C10H12N5O13P3, charge -4, SMILES NC1=NC=NC2=C1N=CN2[C@@H]1O[C@H](COP(=O)([O-])OP(=O)([O-])OP(=O)([O-])[O-])[C@@H](O)[C@H]1O
- 3-sulfino-L-alanine residue (MNXM727625; chebi:61967), C3H5NO3S*2, charge 0, SMILES [*]N[C@@H](CS(=O)O)C([*])=O
- a protein with reduced L-cysteine residues (MNXM727801; metacycM:Protein-Red-Disulfides), C6H11N3O2S2*3, charge 0, SMILES [*]N[C@@H](CS)C(=O)N[*]N[C@@H](CS)C([*])=O
EC numbers: 1.8.98.2 (sulfiredoxin)

The same reaction in each source database:
- MetaCyc 1.8.98.2-RXN: a [1-Cys peroxiredoxin]-(S-hydroxy-S-oxocysteine) + ATP + a protein with reduced L-cysteine residues => a [1-Cys peroxiredoxin]-(S-hydroxycysteine) + ADP + phosphate + a protein with a disulfide bond + H+
